DNAJC11 (Homo sapiens): relations recorded in Comparative Toxicogenomics Database
Gene-to-gene relations here were derived automatically, often by joining two papers through a shared chemical. They need not mean that one gene acts on the other.

DNAJC11 is affected by 17beta-estradiol [PMID 31614463]; 2,3,7,8-tetrachlorodibenzodioxine [PMID 19465110, 29704546]; 4,4'-sulfonyldiphenol [PMID 34186270]; CGP 52608 [PMID 28238834]; Lactic Acid [PMID 30851411]; all-trans-retinoic acid [PMID 33167477]; benzo[a]pyrene [PMID 27901495]; bisphenol A [PMID 31601247, 37567409]; butanal [PMID 26079696]; carbamazepine [PMID 24752500]; cobalt dichloride [PMID 19376846]; copper(II) sulfate [PMID 19549813]; cylindrospermopsin [PMID 24921660]; diclofenac [PMID 24752500]; dicrotophos [PMID 28302478]; ivermectin [PMID 32959892]; methyl methanesulfonate [PMID 23649840]; paracetamol [PMID 21420995, 25704631]; perfluorooctanoic acid [PMID 26879310]; sodium arsenite [PMID 34032870]; trichostatin A [PMID 28542535]; urethane [PMID 28818685].
DNAJC11 is in a complex with RORA.